Automatic matches of the figure's words to Homo sapiens gene names (unchecked): C2, HMGB1, LPA

Caption: Basic structure and isoforms of RAGE. RAGE exists in four principal isoforms: Full-length RAGE, dnRAGE, sRAGE, and NtRAGE. Full-length RAGE consists of an extracellular domain (V, C1, and C2 domains), a transmembrane domain, and an intracellular domain. It is capable of binding multiple ligands, including AGEs, HMGB1, S100 proteins, Aβ, LPA, LPS, C1q, and nucleic acids, and requires oligomerization for signal transduction. dnRAGE, sRAGE, and NtRAGE lack complete structural domains. Upon ligand binding, they fail to activate downstream inflammatory pathways, thus functioning as signaling inhibitors. This figure was created in https://BioRender.com
Paper: Targeting the AGEs-RAGE axis: pathogenic mechanisms and therapeutic interventions in diabetic wound healing. Haohui Lin, et al. Front Med (Lausanne). 2025;12(NA). PMC12488618, F1
Pathway figure: Basic structure and isoforms of RAGE
